# MELTF
Organism: Homo sapiens
Identifier: P08582
Protein name: Melanotransferrin

Regulation collected from pathway and interaction resources:
- FOS (Protein c-Fos) induces transcription of MELTF [ExTRI, PAZAR, TRRUST, DoRothEA confidence A; PMID 8836133]
- FOSB+JUN complex induces transcription of MELTF [ExTRI, TRRUST; PMID 8836133]
- FOSB+JUNB complex induces transcription of MELTF [ExTRI, TRRUST; PMID 8836133]
- FOSB+JUND complex induces transcription of MELTF [ExTRI, TRRUST; PMID 8836133]
- FOSL1+JUN complex induces transcription of MELTF [ExTRI, TRRUST; PMID 8836133]
- FOSL1+JUNB complex induces transcription of MELTF [ExTRI, TRRUST; PMID 8836133]
- FOSL1+JUND complex induces transcription of MELTF [ExTRI, TRRUST; PMID 8836133]
- FOSL2+JUN complex induces transcription of MELTF [ExTRI, TRRUST; PMID 8836133]
- FOSL2+JUNB complex induces transcription of MELTF [ExTRI, TRRUST; PMID 8836133]
- FOSL2+JUND complex induces transcription of MELTF [ExTRI, TRRUST; PMID 8836133]
- FOS+JUN complex induces transcription of MELTF [ExTRI, TRRUST; PMID 8836133]
- FOS+JUNB complex induces transcription of MELTF [ExTRI, TRRUST; PMID 8836133]
- FOS+JUND complex induces transcription of MELTF [ExTRI, TRRUST; PMID 8836133]
- JUN complex induces transcription of MELTF [ExTRI, TRRUST; PMID 8836133]
- JUN (Transcription factor Jun) induces transcription of MELTF [TRRUST, DoRothEA confidence D; PMID 8836133]
- JUNB complex induces transcription of MELTF [ExTRI, TRRUST; PMID 8836133]
- JUNB+JUND complex induces transcription of MELTF [ExTRI, TRRUST; PMID 8836133]
- JUND complex induces transcription of MELTF [ExTRI, TRRUST; PMID 8836133]
- JUN+JUNB complex induces transcription of MELTF [ExTRI, TRRUST; PMID 8836133]
- JUN+JUND complex induces transcription of MELTF [ExTRI, TRRUST; PMID 8836133]
- MYC (Myc proto-oncogene protein) induces transcription of MELTF [DoRothEA-A, HTRI, HTRIdb, RegNetwork, TRED, DoRothEA confidence A; PMID 12695333]

Intercellular roles and location: cell surface, cell surface ligand, ecm, extracellular, intracellular, plasma membrane, plasma membrane peripheral, receptor